MNXR160464: Omega-3 desaturase (16:0/18:4(6Z,9Z,12Z,15Z))(PC sn-2)

Reaction: Phosphatidylcholine(16:0/18:3(6Z,9Z,12Z)) + 2 NADH + 2 Ferricytochrome b5 + O2 = Phosphatidylcholine(16:0/18:4(6Z,9Z,12Z,15Z)) + 2 Ferrocytochrome b5 + 2 NAD(+) + 2 H2O
Not balanced or not checked.

The same reaction in each source database:
- BiGG PCW3DS_PALM_STA_sn2_c (Omega-3 desaturase (16:0/18:4(6Z,9Z,12Z,15Z))(PC sn-2)): 2 H2O H2O + 2 Nicotinamide adenine dinucleotide + 2 Ferrocytochrome b5 + Phosphatidylcholine(16:0/18:4(6Z,9Z,12Z,15Z)) = 2 Nicotinamide adenine dinucleotide - reduced + O2 O2 + 2 Ferricytochrome b5 + Phosphatidylcholine(16:0/18:3(6Z,9Z,12Z))
